# 2arachidonoylglycerol (made or released through DAGLA)
Organism: Homo sapiens

Receptors in cell-cell communication lists:
CNR1 (Cannabinoid receptor 1): listed by CellPhoneDB v5; Signaling by Arachidonoylglycerol; ligand-receptor
CNR2 (Cannabinoid receptor 2): listed by CellPhoneDB v5; Signaling by Arachidonoylglycerol; ligand-receptor
GPR55 (G protein-coupled receptor 55): listed by CellPhoneDB v5; Signaling by Arachidonoylglycerol; ligand-receptor